# DSC3
Organism: Homo sapiens
Protein name: Desmocollin-3

Ligands in cell-cell communication lists:
DSG2 (Desmoglein-2): listed by CellChatDB (via LIANA), CellPhoneDB v5, Cellinker (via LIANA), ConnectomeDB2025, LIANA consensus, NicheNet v2, connectomeDB2020; Adhesion by Desmosome; adhesion-adhesion; plasma membrane ligand; PMID 27298358
DSG1 (Desmoglein-1): listed by CellChatDB (via LIANA), CellPhoneDB v5, ConnectomeDB2025, LIANA consensus, NicheNet v2, connectomeDB2020; Adhesion by Desmosome; adhesion-adhesion; plasma membrane ligand; PMID 27298358
CRTAM (Cytotoxic and regulatory T-cell molecule): listed by NicheNet v2
DSC1 (Desmocollin-1): listed by NicheNet v1; predicted
DSC2 (Desmocollin-2): listed by NicheNet v1; predicted
DSC3 (Desmocollin-3): listed by ConnectomeDB2025; PMID 21098030